Pathway: protein lipoylation via endogenous pathway
Organism: Staphylococcus aureus (strain Newman)

Class: Protein modification

Sub-pathway: protein N(6)-(lipoyl)lysine from octanoyl-[acyl-carrier-protein]
Member: Lipoyl synthase, gene lipA (NWMN_0796), UniProt A6QFD6, EC 2.8.1.8
  [[Fe-S] cluster scaffold protein carrying a second [4Fe-4S](2+) cluster] + N(6)-octanoyl-L-lysyl-[protein] + 2 oxidized [2Fe-2S]-[ferredoxin] + 2 S-adenosyl-L-methionine + 4 H(+) = [[Fe-S] cluster scaffold protein] + N(6)-[(R)-dihydrolipoyl]-L-lysyl-[protein] + 4 Fe(3+) + 2 hydrogen sulfide + 2 5'-deoxyadenosine + 2 L-methionine + 2 reduced [2Fe-2S]-[ferredoxin] [RHEA:16585]
  Cofactors: [4Fe-4S] cluster
  Location: Cytoplasm
  Evidence for the pathway: by sequence model
